Pathway: alpha-ribazole biosynthesis
Organism: Clostridium perfringens (strain ATCC 13124 / DSM 756 / JCM 1290 / NCIMB 6125 / NCTC 8237 / Type A)

Class: Nucleoside biosynthesis

Sub-pathway: alpha-ribazole from 5,6-dimethylbenzimidazole
Step 1 of 2: Nicotinate-nucleotide--dimethylbenzimidazole phosphoribosyltransferase, gene cobT (CPF_1289), UniProt Q0TRK5, EC 2.4.2.21
  5,6-dimethylbenzimidazole + nicotinate beta-D-ribonucleotide = alpha-ribazole 5'-phosphate + nicotinate + H(+) [RHEA:11196]
  Evidence for the pathway: by sequence model
